A human disease entry

Genes:
* (MVP2) DCHS1 (dachsous cadherin-related 1)
* (MVP3) DZIP1 (DAZ interacting zinc finger protein 1)

Pathways:
* Hippo signaling pathway - multiple species (hsa04392)
* H01868hsa04519(N02011) Cadherin signaling

Networks:
* Cadherin signaling (nt06549)

The disease described above: Mitral valve prolapse
KEGG disease H01868
Category: Cardiovascular disease

Mitral valve prolapse (MVP) is a very common clinical condition that refers to a systolic billowing of one or both mitral valve leaflets into the left atrium. MVP can be associated with significant mitral regurgitation (MR), bacterial endocarditis, congestive heart failure, and even sudden death. According to the presently used echocardiographic criteria, MVP is defined as an upward displacement of the mitral leaflets that exceeds 2 mm during diastole. In classical MVP, the leaflets' maximal thickness is >5 mm, whereas in non-classical MVP it remains <5 mm. MVP may or may not have associated mitral regurgitation. MVP can be distinguished into primary or nonsyndromic MVP and secondary or syndromic MVP. In the latter case, MVP occurs in the presence of connective tissue disorders such as Marfan syndrome (MFS), Loeys-Dietz syndrome, Ehlers-Danlos syndrome, and osteogenesis imperfecta. Nonsyndromic MVP can be sporadic or familial, demonstrating autosomal dominant and X-linked inheritance. Three different loci on chromosomes 16, 11 and 13 have been found to be linked to MVP. Another locus on chromosome X has been found to cosegregate with a rare form of MVP called X-linked myxomatous valvular dystrophy.

Subgroups:
* Familial mitral valve prolapse
* X-linked myxomatous valvular dystrophy

Classification:
* Human diseases in ICD-11 classification > 11 Diseases of the circulatory system > Heart valve diseases > Mitral valve disease > BB62  Mitral valve prolapse
* Pathway-based classification of diseases > Cellular processes > nt06549  Cadherin signaling

Cross-references:
* ICD-11: BB62
* MeSH: D008945
* OMIM: 157700 607829 610840

References:
* Delling FN and Vasan RS. Epidemiology and pathophysiology of mitral valve prolapse: new insights into disease progression, genetics, and molecular basis. Circulation 129:2158-70 (2014) doi:10.1161/CIRCULATIONAHA.113.006702
* Grau JB et al. The genetics of mitral valve prolapse. Clin Genet 72:288-95 (2007) doi:10.1111/j.1399-0004.2007.00865.x
* Freed LA et al. Prevalence and clinical outcome of mitral-valve prolapse. N Engl J Med 341:1-7 (1999) doi:10.1056/NEJM199907013410101
* Durst R et al. Mutations in DCHS1 cause mitral valve prolapse. Nature 525:109-13 (2015) PMID:26258302 [DCHS1]
* Toomer KA et al. Primary cilia defects causing mitral valve prolapse. Sci Transl Med 11:eaax0290 (2019) PMID:31118289 [DZIP1]
